Organism: Yersinia pestis bv. Antiqua (strain Antiqua)

Member: Chitooligosaccharide deacetylase, gene chbG (YPA_2411), UniProt Q1C596, EC 3.5.1.105
  N,N'-diacetylchitobiose + H2O = N-acetyl-beta-D-glucosaminyl-(1->4)-D-glucosamine + acetate [RHEA:27469]
  diacetylchitobiose-6'-phosphate + H2O = N'-monoacetylchitobiose-6'-phosphate + acetate [RHEA:35083]
  Cofactors: Mg(2+)
  Location: Cytoplasm
  Function: Involved in the degradation of chitin. ChbG is essential for growth on the acetylated chitooligosaccharides chitobiose and chitotriose but is dispensable for growth on cellobiose and chitosan dimer, the deacetylated form of chitobiose. Deacetylation of chitobiose-6-P and chitotriose-6-P is necessary for both the activation of the chb promoter by the regulatory protein ChbR and the hydrolysis of phosphorylated beta-glucosides by the phospho-beta-glucosidase ChbF. Catalyzes the removal of only one acetyl group from chitobiose-6-P to yield monoacetylchitobiose-6-P, the inducer of ChbR and the substrate of ChbF.
  Evidence for the pathway: by sequence model

Pathway: chitin degradation (glycan degradation) in Yersinia pestis bv. Antiqua (strain Antiqua).
